MNXR195629: 2,3-Dihydroxyindole:oxygen 2,3-oxidoreductase (decyclizing)

Reaction: 3-hydroxyindolin-2-one + O2 = CO2 + anthranilate + H(+)
Mass and charge balanced.
EC numbers: 1.13.11.23 (2,3-dihydroxyindole 2,3-dioxygenase)

The same reaction in each source database:
- ModelSEED rxn00724 (2,3-Dihydroxyindole:oxygen 2,3-oxidoreductase (decyclizing); 2,3-dihydroxyindole 2,3-dioxygenase; 2,3-dihydroxyindole:oxygen 2,3-oxidoreductase (decyclizing); R00983): O2 + Dihydroxyindole = CO2 + H+ + Anthranilate
